indole-3-acetaldehyde
organism not stated, Comparative Toxicogenomics Database, MeSH C001655

Effects on cell and tissue processes:
- [Hydrogen Peroxide results in increased positive regulation of tryptophan metabolic process] which results in increased chemical synthesis of indole-3-acetaldehyde (PMID 26686552)
- [[Hydrogen Peroxide results in increased positive regulation of tryptophan metabolic process] which results in increased chemical synthesis of indole-3-acetaldehyde] which results in increased chemical synthesis of 6-formylindolo(3,2-b)carbazole (PMID 26686552)
